A KEGG ortholog group

## Diseases
  Pancreatic cancer (H00019)

## Functional classification
  KEGG Orthology (KO) > Brite Hierarchies > Protein families: signaling and cellular processes > Cytoskeleton proteins
  Cytoskeleton proteins > Eukaryotic cytoskeleton proteins > Actin filaments / Microfilaments > Actin-binding proteins > Cross-linking proteins

The ortholog described above: palladin
KEGG ortholog K22029
Symbol: PALLD

## Genes in model organisms
  Homo sapiens (human): PALLD
  Mus musculus (house mouse): Palld
  Danio rerio (zebrafish): palld

## Cross-references
  GO: 0051371

## References
  Mykkanen OM et al. Characterization of human palladin, a microfilament-associated protein. Mol Biol Cell 12:3060-73 (2001) doi:10.1091/mbc.12.10.3060
